Cbll1 (Cbl proto-oncogene like 1)
Mus musculus, UbiBrowser, known E3 ligase substrates

E3 family: RING

Substrates (1):
- Cdh1 (cadherin 1): PMID 22199232
